Reaction: oxidized [electron-transfer flavoprotein] (MNXM1090203) + a short-chain 2,3-saturated fatty acyl-CoA (MNXM151686) = reduced [electron-transfer flavoprotein] (MNXM1090204) + a short-chain (2E)-enoyl-CoA (MNXM151685)
Not balanced or not checked.

The same reaction in each source database:
- Rhea: a short-chain 2,3-saturated fatty acyl-CoA + oxidized [electron-transfer flavoprotein] + H(+) = a short-chain (2E)-enoyl-CoA + reduced [electron-transfer flavoprotein]

Names: short-chain acyl-CoA dehydrogenase
EC numbers: 1.3.8.1 (short-chain acyl-CoA dehydrogenase)
Source identifiers: Rhea 47196
MetaNetX MNXR169010
